Caption: Exposure to acidic pH in macrophages leads to perturbation of redox homeostasis and the appearance of redox-altered populations of Mtb. Acidity in phagosomes induces the accumulation of soluble forms of metal ions (Fe/Cu) as well as the redox-active amino acid cysteine (CySH). The former can catalyze the generation of reactive oxygen species (ROS) by either driving the Fenton reaction or oxidizing CySH to cystine. Transcriptional profiling of intramacrophage Mtb fractions reveals that drug-tolerant EMSH-reduced Mtb are particularly efficient in dissipating reductive and metal stress during infection. This Mtb fraction channels the flux of CySH into the reverse transsulfuration pathway leading to H2S generation (MetB), Fe-S cluster biogenesis (SufR), and mycothiol (MSH) production. Induction of these pathways affords protection from oxidative stress by increased expression of redox- and acid-sensitive transcription factors (WhiB family and Suf system) that regulate Mtb’s antioxidant response, consume excess CySH and Fe, and induce the activity of metal and drug efflux pumps. Additionally, S-adenosylmethionine (SAM)-dependent methyltransferases are found to be highly expressed in reduced Mtb, where they can inactivate antibiotics by N-methylation. Blocking phagosomal acidification with lysosomotropic agents such as chloroquine (CQ) reverses intramacrophage redox heterogeneity and reduces isoniazid (Inh) or rifampicin (Rif) tolerance in Mtb-infected macrophages as well as in chronically infected animals. From [], reprinted with permission from AAAS.
Paper: Heterogeneous Host–Pathogen Encounters Coordinate Antibiotic Resilience in Mycobacterium tuberculosis . Richa Mishra, et al. Trends Microbiol. ;29(7):606-620. PMC7611257, F5
Pathway figure: Redox-Altered Mycobacterium tuberculosis (Mtb) Inside Naïve Macrophages Acquires Drug Tolerance through Dissipation of Metal and Reductive Stress
